Organism: Rhizobium etli (strain ATCC 51251 / DSM 11541 / JCM 21823 / NBRC 15573 / CFN 42)

Member: L-rhamnose mutarotase, gene rhaM (RHE_PE00285), UniProt Q2K0S6, EC 5.1.3.32
  alpha-L-rhamnose = beta-L-rhamnose [RHEA:25584]
  Location: Cytoplasm
  Function: Involved in the anomeric conversion of L-rhamnose.
  Evidence for the pathway: by sequence model

Pathway: L-rhamnose metabolism (carbohydrate metabolism) in Rhizobium etli (strain ATCC 51251 / DSM 11541 / JCM 21823 / NBRC 15573 / CFN 42).
